PRKAG2 (Homo sapiens): relations recorded in Comparative Toxicogenomics Database
Pathway Commons computed the links between genes from records about chemicals. Many just mean that two genes share a chemical or a treatment in the cited papers.

PRKAG2 changes the state of CASP1 [PMID 18403674, 18604214, 23263486]; CCL2 [PMID 19158351, 23263486]; IL1B [PMID 18403674, 18604214, 21051542, 23263486, 36850003]; IL1RN [PMID 23263486, 36850003]; IL6 [PMID 23263486, 36850003]; PARP1 [PMID 23263486, 31152818]; PYCARD [PMID 23263486, 29960001]; TGFB1 [PMID 23263486, 27542954].
PRKAG2 controls production of 7,9-dihydro-1H-purine-2,6,8(3H)-trione [PMID 23263486].
PRKAG2 has its expression controlled by INS [PMID 28628672]; NOG [PMID 27188386]; TP53 [PMID 15016801].
PRKAG2 is affected by 2-tert-butylhydroquinone [PMID 35724838]; 3-isobutyl-1-methyl-7H-xanthine [PMID 28628672]; 4,4'-sulfonyldiphenol [PMID 28628672]; 5-fluorouracil; Arsenic [PMID 25304211]; Bardoxolone methyl [PMID 35724838]; CGP 52608 [PMID 28238834]; FR900359 [PMID 37730182]; O-methyleugenol [PMID 32234424]; Silver [PMID 26551752]; aflatoxin B1 [PMID 20106945, 22100608, 27153756, 30157460]; all-trans-retinoic acid [PMID 33167477]; andrographolide [PMID 35724838]; benzo[a]pyrene [PMID 19770486, 20106945, 27901495, 30157460, 32234424]; benzo[a]pyrene diol epoxide I [PMID 19150397]; benzo[e]pyrene [PMID 30157460]; bisphenol A [PMID 22576693, 25181051, 28505145, 29275510, 30816183, 31601247 and 2 more]; bisphenol F [PMID 31601247]; butanal [PMID 26079696]; cadmium dichloride [PMID 26472689]; cannabidiol [PMID 30096889]; cobalt dichloride [PMID 19320972]; cyclosporin A [PMID 20106945, 27989131]; dexamethasone [PMID 25047013, 28628672]; diethyl maleate [PMID 33545341].
PRKAG2 is affected by dorsomorphin [PMID 27188386]; doxorubicin [PMID 29803840]; fulvestrant [PMID 31601247]; indometacin [PMID 28628672]; ivermectin [PMID 32959892]; lead(0) [PMID 28903495]; methapyrilene [PMID 30157460]; methotrexate [PMID 17400583, 21678067, 24449571]; methylmercury chloride [PMID 28001369]; paracetamol [PMID 26690555, 29067470]; phenobarbital [PMID 19159669]; phenylmercury acetate [PMID 26272509, 27188386]; potassium chromate [PMID 22714537]; progesterone [PMID 17404688]; silicon dioxide [PMID 25895662]; sulforaphane [PMID 35724838]; titanium dioxide [PMID 34973136]; triclosan [PMID 30510588]; tunicamycin [PMID 33545341]; valproic acid [PMID 19101580, 25979313, 28001369].
PRKAG2 is in a complex with RORA.